SNX3 (SGD:S000005884)
Organism: Saccharomyces cerevisiae S288C
Type: Gene Ontology causal activity model

Annotated activities:
- SNX3 acts in late endosome to Golgi transport [PMID 12554655]
- SNX3 acts in intracellular protein localization [PMID 9456318]
- SNX3 has phosphatidylinositol-3-phosphate binding [PMID 11557775]
Other statements:
- SNX3 (located in cytosol) [PMID 9456318]
- SNX3 (located in endosome) [PMID 17420293]
- SNX3 (located in fungal-type vacuole membrane) [PMID 26928762]